MNXR191225: Acetyl-CoA:citrate CoA-transferase

Reaction: acetyl-CoA + citrate = (3S)-citryl-CoA + acetate
Mass and charge balanced.
Compounds:
- acetyl-CoA (MNXM1104266; chebi:57288), C23H34N7O17P3S, charge -4, SMILES CC(=O)SCCNC(=O)CCNC(=O)[C@H](O)C(C)(C)COP(=O)([O-])OP(=O)([O-])OC[C@H]1O[C@@H](N2C=NC3=C2N=CN=C3N)[C@H](O)[C@@H]1OP(=O)([O-])[O-]
- citrate (MNXM1107752; chebi:16947), C6H5O7, charge -3, SMILES O=C([O-])CC(O)(CC(=O)[O-])C(=O)[O-]
- (3S)-citryl-CoA (MNXM1107835; chebi:57321), C27H36N7O22P3S, charge -6, SMILES CC(C)(COP(=O)([O-])OP(=O)([O-])OC[C@H]1O[C@@H](N2C=NC3=C2N=CN=C3N)[C@H](O)[C@@H]1OP(=O)([O-])[O-])[C@@H](O)C(=O)NCCC(=O)NCCSC(=O)C[C@@](O)(CC(=O)[O-])C(=O)[O-]
- acetate (MNXM26; chebi:30089), C2H3O2, charge -1, SMILES CC(=O)[O-]
EC numbers: 2.8.3.10 (citrate CoA-transferase)

The same reaction in each source database:
- MetaCyc 2.8.3.10-RXN: acetyl-CoA + citrate <=> acetate + (3S)-citryl-CoA
- Rhea 19405: citrate + acetyl-CoA = (3S)-citryl-CoA + acetate
- ModelSEED rxn00972 (Acetyl-CoA:citrate CoA-transferase; R01323; acetyl-CoA:citrate CoA-transferase; citrate CoA-transferase): Acetyl-CoA + Citrate = Acetate + (3S)-Citryl-CoA
